a holo [ClbI polyketide synthase] (cpd48666) in ModelSEED biochemistry

formula C14H26N3O8PR2S, charge 0; SMILES *[NH2+][C@@H](COP(=O)([O-])OCC(C)(C)[C@@H](O)C(=O)NCCC(=O)NCCS)C(*)=O

MetaCyc ClbI-PKS

Formed in:
- myristoyl-D-asparaginyl-butan-2-aminyl-malonyl-1-aminocyclopropane-1-carboxyl-acetyl-[ClbI polyketide synthase] + glycyl-[ClbJ non-ribosomal peptide synthase] <=> H+ + myristoyl-D-asparaginyl-butan-2-aminyl-malonyl-1-aminocyclopropane-1-carboxyl-acetyl-glycyl-[ClbJ non-ribosomal peptide synthase] + a holo [ClbI polyketide synthase] (rxn57758)
Consumed in:
- H+ + Malonyl-CoA + a holo [ClbI polyketide synthase] + myristoyl-D-asparaginyl-butan-2-aminyl-malonyl-1-aminocyclopropane-1-carboxyl-[ClbH non-ribosomal peptide synthase] <=> CoA + CO2 + a holo [ClbH non-ribosomal peptide synthase] (rxn57810)